Regulon: PerR regulon
Organism: Bacillus licheniformis DSM 13
Source: RegPrecise 3
Regulator type: Transcription factor
Regulation mode: repressor
Size: 17 genes in 11 operons
Method: comparative genomics reconstruction; positions are relative to the first gene's start codon
Biological process: Oxidative stress response; Peroxide stress response
Effector: Hydrogen peroxide; Manganese ion, (Mn2+); Iron ion, (Fe2+)
Regulator family: FUR
Regulator locus tag: BLi00900
Regulog: PerR - Bacillales

Regulated operons:
Operon yybE
  Site: TTATAATAACTATCA at -52 (score 4.9)
  yybE (BLi02845): Transcriptional regulator, LysR family
Operon zosA
  Site: TTATAATAATTATTA at -200 (score 5.6)
  zosA (BLi01593): Zn(2+)-translocating P-type ATPase
Operon plsC
  Site: AAAAAATTGTTATAA at -62 (score 4.2)
  plsC (BLi01022): 1-acyl-sn-glycerol-3-phosphate acyltransferase (EC 2.3.1.51)
Operon spxA
  Site: TTAGAGTTATTTCAA at -62 (score 4.5)
  spxA (BLi01238): Transcriptional regulator
Operon ypzK
  Site: TAAAAATGTTTATAA at -74 (score 4.8)
  ypzK (BLi02471): GCN5-related N-acetyltransferase (GNAT) domain protein
Operon perR
  Sites: TTATAAACGTTATAA at -50 (score 4.9); TAAGAATTTTTTTTA at -33 (score 4.2)
  perR (BLi00900): Transcriptional regulator of peroxide stress response, Fur family
Operon mrgA
  Sites: TTAAAATAATTATAA at -88 (score 5.7); TTGTATTTGTTATAA at -54 (score 4.3)
  mrgA (BLi03480): Metalloregulation DNA-binding stress protein
Operon katA
  Site: TTATAATAATTATAA at -87 (score 6)
  katA (BLi04113): Catalase (EC 1.11.1.6)
Operon hemA-hemX-hemC-hemD-hemB-hemL
  Sites: TTATAATCGTTTTGA at -78 (score 4.4); TTATAATCATTCTAA at -48 (score 5.5)
  hemA (BLi02947): Glutamyl-tRNA reductase (EC 1.2.1.70)
  hemX (BLi02946): HemX protein, negative effector of steady-state concentration of glutamyl-tRNA reductase
  hemC (BLi02945): Porphobilinogen deaminase (EC 2.5.1.61)
  hemD (BLi02944): Uroporphyrinogen-III synthase (EC 4.2.1.75)
  hemB (BLi02943): Delta-aminolevulinic acid dehydratase (EC 4.2.1.24)
  hemL (BLi02942): Glutamate-1-semialdehyde aminotransferase (EC 5.4.3.8)
Operon fur
  Sites: TTATAATGATTATTA at -117 (score 5.5); TTATAATGATTATAG at -77 (score 5.5)
  fur (BLi02503): Transcriptional regulator for iron transport and metabolism
Operon ahpC-ahpF
  Site: TTATAATAATTATAG at -70 (score 5.6)
  ahpC (BLi04291): Alkyl hydroperoxide reductase protein C (EC 1.6.4.-)
  ahpF (BLi04292): Alkyl hydroperoxide reductase protein F (EC 1.6.4.-)
